Glycolate combats massive oxidative stress by restoring redox potential in Caenorhabditis elegans
Glycolate combats massive oxidative stress by restoring redox potential in Caenorhabditis elegans. Veronica Diez, et al. Commun Biol. 2021;4:151. PMC7851149, F9

Upon exposure to PQ2+, superoxide (O2.−) is produced that, in turn, can generate H2O2 (see text). Both ROS molecules disturb the mitochondrial activity (oxygen consumption rate and mitochondrial membrane potential, ΔΨ) and animal growth rate. Exogenously added glycolate (GA) is converted into glycine and serine. This triggers the NADPH/NADP+ ratio that together with the generation of the building blocks for GSH synthesis, glycine and l-cysteine (the latter produced form l-serine), increase the GSH/GSSG ratio. The boosted GSH levels counteract the deleterious effects of H2O2 on mitochondrial function and growth but not those of superoxide itself.
